# L-xylulose 1-phosphate glycolaldehyde-lyase (glycerone-phosphate-forming)
KEGG reaction R01785

Equation
L-Xylulose 1-phosphate <=> Glycerone phosphate + Glycolaldehyde

Compounds
- Glycerone phosphate (C00111, C3H7O6P)
- Glycolaldehyde (C00266, C2H4O2)
- L-Xylulose 1-phosphate (C06441, C5H11O8P)

Substrate-product pairs
- Glycerone phosphate / L-Xylulose 1-phosphate (RC00438)
- Glycolaldehyde / L-Xylulose 1-phosphate (RC00599)

Pathways
- Pentose and glucuronate interconversions (map00040)
- Metabolic pathways (map01100)

Enzymes
- rhamnulose-1-phosphate aldolase (EC 4.1.2.19)

Orthologs
- rhamnulose-1-phosphate aldolase (rhaD, K01629): E. coli rhaD
